KEGG_PYRUVATE_METABOLISM
Arabidopsis thaliana, PlantGSEA

Pyruvate metabolism

Collection: other

Genes (65):
- ACAT2 (acetoacetyl-CoA thiolase 2)
- ACC1 (acetyl-CoA carboxylase 1)
- ACS (acetyl-CoA synthetase)
- ALDH2B4 (aldehyde dehydrogenase 2B4)
- ALDH2B7 (aldehyde dehydrogenase 2B7)
- ALDH3I1 (aldehyde dehydrogenase 3I1)
- ALDH7B4 (aldehyde dehydrogenase 7B4)
- AT1G08110 (lactoylglutathione lyase family protein / glyoxalase I family protein)
- AT1G54220 (Dihydrolipoamide acetyltransferase, long form protein)
- AT2G34590 (Transketolase family protein)
- AT3G04050 (Pyruvate kinase family protein)
- AT3G13930 (Dihydrolipoamide acetyltransferase, long form protein)
- AT3G25960 (Pyruvate kinase family protein)
- AT3G49160 (pyruvate kinase family protein)
- AT3G52990 (Pyruvate kinase family protein)
- AT3G55650 (Pyruvate kinase family protein)
- AT3G55810 (Pyruvate kinase family protein)
- AT4G09520 (Cofactor-independent phosphoglycerate mutase)
- AT4G16155 (dihydrolipoamide dehydrogenase)
- AT4G17260 (Lactate/malate dehydrogenase family protein)
- AT4G26390 (Pyruvate kinase family protein)
- AT5G03370 (acylphosphatase family)
- AT5G08570 (Pyruvate kinase family protein)
- AT5G56350 (Pyruvate kinase family protein)
- AT5G58330 (lactate/malate dehydrogenase family protein)
- AT5G63680 (Pyruvate kinase family protein)
- c-NAD-MDH1 (Lactate/malate dehydrogenase family protein)
- c-NAD-MDH2 (Lactate/malate dehydrogenase family protein)
- c-NAD-MDH3 (Lactate/malate dehydrogenase family protein)
- CAC1 (chloroplastic acetylcoenzyme A carboxylase 1)
- CAC3 (acetyl Co-enzyme a carboxylase carboxyltransferase alpha subunit)
- E1 ALPHA (pyruvate dehydrogenase complex E1 alpha subunit)
- EMB3003 (2-oxoacid dehydrogenases acyltransferase family protein)
- IAR4 (thiamine diphosphate-binding fold (THDP-binding) superfamily protein)
- IMS1 (2-isopropylmalate synthase 1)
- IMS2 (2-isopropylmalate synthase 2)
- LPD1 (lipoamide dehydrogenase 1)
- LTA3 (Dihydrolipoamide acetyltransferase, long form protein)
- MAB1 (Transketolase family protein)
- MAM1 (methylthioalkylmalate synthase 1)
- MAML-4 (methylthioalkylmalate synthase-like 4)
- MDH (malate dehydrogenase)
- MLS (malate synthase)
- mMDH1 (Lactate/malate dehydrogenase family protein)
- mMDH2 (Lactate/malate dehydrogenase family protein)
- mtLPD1 (mitochondrial lipoamide dehydrogenase 1)
- mtLPD2 (lipoamide dehydrogenase 2)
- NAD-ME2 (NAD-dependent malic enzyme 2)
- NADP-ME1 (NADP-malic enzyme 1)
- NADP-ME2 (NADP-malic enzyme 2)
- NADP-ME3 (NADP-malic enzyme 3)
- NADP-ME4 (NADP-malic enzyme 4)
- PCK1 (phosphoenolpyruvate carboxykinase 1)
- PCK2 (phosphoenolpyruvate carboxykinase 2)
- PDH-E1 ALPHA (pyruvate dehydrogenase E1 alpha)
- PDH-E1 BETA (pyruvate dehydrogenase E1 beta)
- PKP-BETA1 (plastidic pyruvate kinase beta subunit 1)
- PKp3 (plastidial pyruvate kinase 3)
- PMDH1 (peroxisomal NAD-malate dehydrogenase 1)
- PMDH2 (peroxisomal NAD-malate dehydrogenase 2)
- PPC1 (phosphoenolpyruvate carboxylase 1)
- PPC2 (phosphoenolpyruvate carboxylase 2)
- PPC3 (phosphoenolpyruvate carboxylase 3)
- PPC4 (phosphoenolpyruvate carboxylase 4)
- PPDK (pyruvate orthophosphate dikinase)
